A KEGG ortholog group

[Functional classification]
KEGG Orthology (KO) > Brite Hierarchies > Protein families: genetic information processing > Transcription factors
Transcription factors > Prokaryotic type > Helix-turn-helix > LysR family

The ortholog described above: LysR family transcriptional regulator, regulator of abg operon
KEGG ortholog K14057
Symbol: abgR

[Genes in model organisms]
Escherichia coli K-12 MG1655: abgR
Pseudomonas aeruginosa PAO1: PA2921

[Cross-references]
COG: COG0583

[References]
Hussein MJ et al. Characterization of mutations that allow p-aminobenzoyl-glutamate utilization by Escherichia coli. J Bacteriol 180:6260-8 (1998) PMID:9829935
